PIH1D1 (PIH1 domain containing 1)
Homo sapiens, CollecTRI2

Regulator class: candidate transcription cofactor
Content: signed links from curated resources and from text mining of abstracts (ExTRI2); counts in brackets are statements of an increase or a decrease

Repressed targets (1):
- SMARCB1 (SWI/SNF related BAF chromatin remodeling complex subunit B1): ExTRI2; PMID 20078948
